Urea cycle in Oryza sativa subsp. indica (Rice)

Class: Nitrogen metabolism

Sub-pathway: L-ornithine and urea from L-arginine
Step 1 of 1: Arginase 1, mitochondrial, gene B0616E02-H0507E05.7, UniProt B8AU84, EC 3.5.3.1, 3.5.3.11
  L-arginine + H2O = urea + L-ornithine [RHEA:20569] PMID:20631318
  agmatine + H2O = urea + putrescine [RHEA:13929]
  Cofactors: Mn(2+)
  Location: Mitochondrion
  Evidence for the pathway: curator inference (PMID:20631318)
